Pyruvate fermentation to lactate in Sus scrofa (Pig)

Class: Fermentation

Sub-pathway: (S)-lactate from pyruvate
Step 1 of 1: L-lactate dehydrogenase A chain, gene LDHA, UniProt P00339, EC 1.1.1.27, 1.1.1.-
  (S)-lactate + NAD(+) <=> pyruvate + NADH + H(+) [RHEA:23444]
  2-oxoglutarate + NADH + H(+) => (S)-2-hydroxyglutarate + NAD(+) [RHEA:57172]
  Location: Cytoplasm
  Function: Interconverts simultaneously and stereospecifically pyruvate and lactate with concomitant interconversion of NADH and NAD(+). Can also use 2-oxoglutarate as substrate and catalyze the reduction of 2-oxoglutarate to L-2-hydroxyglutarate.
  Evidence for the pathway: by similarity
Step 1 of 1: L-lactate dehydrogenase B chain, gene LDHB, UniProt P00336, EC 1.1.1.27
  (S)-lactate + NAD(+) <=> pyruvate + NADH + H(+) [RHEA:23444]
  Location: Cytoplasm. Mitochondrion inner membrane; Peripheral membrane protein
  Evidence for the pathway: by similarity
Step 1 of 1: L-lactate dehydrogenase C chain, gene LDHC, UniProt Q9TSX5, EC 1.1.1.27, 1.1.1.-
  (S)-lactate + NAD(+) <=> pyruvate + NADH + H(+) [RHEA:23444]
  2-oxoglutarate + NADH + H(+) => (S)-2-hydroxyglutarate + NAD(+) [RHEA:57172]
  Location: Cytoplasm. Cell projection, cilium, flagellum
  Function: Interconverts simultaneously and stereospecifically pyruvate and L-lactate with concomitant interconversion of NADH and NAD(+). Predominant lactate dehydrogenase isozyme in spermatozoa and spermatogenic cells, where it is required for glycolytic ATP production, sperm motility, capacitation and fertilization. Also acts as a regulator of chromatin during late stage of spermatogenesis by acting as a 2-oxoglutarate reductase: translocates into the nucleus and catalyzes the reduction of 2-oxoglutarate to L-2-hydroxyglutarate, thereby regulating centromere condensation and heterochromatin organization.
